Reaction catalysed:
- 2',4,4',6'-tetrahydroxychalcone + UDP-alpha-D-glucose = 2',4,4',6'-tetrahydroxychalcone 4'-O-beta-D-glucoside + UDP + H(+)
- 2',3,4,4',6'-pentahydroxychalcone + UDP-alpha-D-glucose = 2',3,4,4',6'-pentahydroxychalcone 4'-O-beta-D-glucoside + UDP + H(+)
Rhea reactions: 2',4,4',6'-tetrahydroxychalcone + UDP-alpha-D-glucose = 2',4,4',6'-tetrahydroxychalcone 4'-O-beta-D-glucoside + UDP + H(+) (RHEA:34291); 2',3,4,4',6'-pentahydroxychalcone + UDP-alpha-D-glucose = 2',3,4,4',6'-pentahydroxychalcone 4'-O-beta-D-glucoside + UDP + H(+) (RHEA:34295)

Swiss-Prot proteins (1 in 1 organisms):
- Antirrhinum majus (Garden snapdragon): Q33DV3

This is EC 2.4.1.286, chalcone 4'-O-glucosyltransferase.
Other names: 4'CGT
Class: Transferases (EC 2.-.-.-) > Glycosyltransferases (EC 2.4.-.-) > Hexosyltransferases (EC 2.4.1.-)
Comments:
- Isolated from the plant Antirrhinum majus (snapdragon).
- Involved in the biosynthesis of aurones, plant flavonoids that provide yellow color to the flowers.
